# UDP-D-glucose + beta-Glc-DAG <=> UDP + Glc2-DAG
KEGG reaction R12899

[Equation]
UDP-D-glucose + beta-Glc-DAG <=> UDP + Glc2-DAG

[Pathways]
- Teichoic acid biosynthesis (map00552)

[Enzymes]
- diglucosyl diacylglycerol synthase (1,6-linking) (EC 2.4.1.315)

[Orthologs]
- processive 1,2-diacylglycerol beta-glucosyltransferase (ugtP, K03429)

[Comment]
- Same as: R04377
